itga3b (ZFIN:ZDB-GENE-050411-55)
Organism: Danio rerio
Type: Gene Ontology causal activity model

Annotated activities:
- itga3b acts causally upstream of or within fin morphogenesis [PMID 20419147]
- itga3b acts causally upstream of or within fin development [PMID 9007245]